ZKSCAN3
Organism: Homo sapiens
Identifier: Q9BRR0
Protein name: Zinc finger protein with KRAB and SCAN domains 3

Regulation collected from pathway and interaction resources:
- AR (Androgen receptor) regulates transcription of ZKSCAN3 [HTRIdb; PMID 20610535]

Intercellular roles and location: intracellular